L-3-HYDROXYACYL-COA (cpd27345) in ModelSEED biochemistry

formula C25H37N7O18P3RS, charge -4

Synonyms: (3S)-3-hydroxyacyl-CoA; (S)-3-hydroxyacyl-CoA; 3-OH-acyl-CoA; 3-hydroxyacyl-CoA; Long-Chain-3S-Hydroxyacyl-CoAs; RCHOHCH2CO-CoA; Short-Chain-3S-Hydroxyacyl-CoAs; a (S)-3-hydroxyacyl-CoA

MetaCyc L-3-HYDROXYACYL-COA, Long-Chain-3S-Hydroxyacyl-CoAs, Short-Chain-3S-Hydroxyacyl-CoAs; ChEBI 137480

Formed in:
- D-3-HYDROXYACYL-COA <=> L-3-HYDROXYACYL-COA (rxn20483, EC 5.1.2.3)
Consumed in:
- NAD + L-3-HYDROXYACYL-COA <=> NADH + H+ + 3-KETOACYL-COA (rxn16867, EC 1.1.1.211, 1.1.1.35)
- L-3-HYDROXYACYL-COA <=> H2O + TRANS-D2-ENOYL-COA (rxn19657, EC 4.2.1.150, 4.2.1.17)
- L-3-HYDROXYACYL-COA <=> H2O + a (3E)-enoyl-CoA (rxn49366)